# cinnamoyl-CoA,[reduced NADPH---hemoprotein reductase]:oxygen oxidoreductase (4-hydroxylating)
KEGG reaction R08815

[Equation]
Cinnamoyl-CoA + [Reduced NADPH---hemoprotein reductase] + Oxygen <=> p-Coumaroyl-CoA + [Oxidized NADPH---hemoprotein reductase] + H2O

[Compounds]
* H2O (C00001, H2O)
* Oxygen (C00007, O2)
* p-Coumaroyl-CoA (C00223, C30H42N7O18P3S)
* Cinnamoyl-CoA (C00540, C30H42N7O17P3S)
* [Reduced NADPH---hemoprotein reductase] (C03024)
* [Oxidized NADPH---hemoprotein reductase] (C03161)

[Substrate-product pairs]
* p-Coumaroyl-CoA / Cinnamoyl-CoA (RC00490)

[Pathways]
* Phenylpropanoid biosynthesis (map00940)
* Flavonoid biosynthesis (map00941)
* Stilbenoid, diarylheptanoid and gingerol biosynthesis (map00945)
* Biosynthesis of secondary metabolites (map01110)
* Degradation of aromatic compounds (map01220)

[Enzymes]
* trans-cinnamate 4-monooxygenase (EC 1.14.14.91)
* Transferred to (EC 1.14.13.11)

[Orthologs]
* trans-cinnamate 4-monooxygenase (CYP73A, K00487): Arabidopsis C4H
